Pathway figure: Engineered Lipidic Nanomaterials Inspired by Sphingomyelin Metabolism for Cancer Therapy
Paper: Engineered Lipidic Nanomaterials Inspired by Sphingomyelin Metabolism for Cancer Therapy. Han Zhu, et al. Molecules. 2023 Jul;28(14):5366. PMC10383197, F2

Caption: Sphingomyelin-related metabolic pathways. The relevant chemical structures are shown (above left). Ceramide (Cer) de novo synthesis starts from the endoplasmic reticulum (ER), and once synthesized, can be transferred to the trans-Golgi via the ceramide transfer protein (CERT), or be reorganized via a salvage pathway (red arrow). The action of sphingomyelin synthase 1 (SMS1) on Cer leads to the production of sphingomyelin (SM) (orange arrow). In response to the stimulus of apoptosis, phospholipid disorganization moves the isolated SM from the outer leaflet to the cytoplasmic side of the plasma membrane so that sphingomyelinase (SMase) can act on them to produce apoptotic Cer, with the opposite process occurring via sphingomyelin synthase (SMS) (black arrow). Second, Cer can be produced via the SMase (blue arrow). SM can also be produced by converting Cer via sphingomyelin synthase-associated protein (SMSr) (green arrow). Sphingosine (Sph) is produced by the hydrolysis of Cer by ceramidase (CDase), which is then phosphorylated by sphingosine kinase (SphK) to produce sphingosine-1-phosphate (S1P) (pink arrow). The presence of S1P lyase (SPL) also allows S1P to produce ethanolamine phosphate and hexadecenal (brown arrow).
